MNXR150894: ATP:alpha-D-Man-(1->2)-alpha-D-Man-(1->2)-alpha-D-Man-(1->3)-alpha-D-Man-(1->3)-[alpha-D-Man-(1->2)-alpha-D-Man-(1->2)-alpha-D-Man-(1->3)-alpha-D-Man-(1->3)]n-alpha-D-Man-(1->3)-alpha-D-Man-(1->3)-alpha-D-GlcNAc-diphospho-ditrans,octacis-undecaprenol 3-phosphotransferase

Reaction: H(+) (MNXM1) + ADP (MNXM40333) + 3-O-phospho-alpha-D-Man-(1->2)-alpha-D-Man-(1->2)-[alpha-D-Man-(1->3)-alpha-D-Man-(1->3)-alpha-D-Man-(1->2)-alpha-D-Man-(1->2)]n-alpha-D-Man-(1->3)-alpha-D-Man-(1->3)-alpha-D-Man-(1->3)-alpha-D-GlcNAc-di-trans,octa-cis-undecaprenol (MNXM728672) = ATP (MNXM3) + alpha-D-Man-(1->2)-alpha-D-Man-(1->2)-[alpha-D-Man-(1->3)-alpha-D-Man-(1->3)-alpha-D-Man-(1->2)-alpha-D-Man-(1->2)]n-alpha-D-Man-(1->3)-alpha-D-Man-(1->3)-alpha-D-Man-(1->3)-alpha-D-GlcNAc-di-trans,octa-cis-undecaprenol (MNXM728942)
Mass and charge balanced.
Compounds:
- H(+) (MNXM1; mnx:PROTON), H, charge 1, SMILES [H+]
- ADP (MNXM40333; chebi:456216), C10H12N5O10P2, charge -3, SMILES NC1=NC=NC2=C1N=CN2[C@@H]1O[C@H](COP(=O)([O-])OP(=O)([O-])[O-])[C@@H](O)[C@H]1O
- 3-O-phospho-alpha-D-Man-(1->2)-alpha-D-Man-(1->2)-[alpha-D-Man-(1->3)-alpha-D-Man-(1->3)-alpha-D-Man-(1->2)-alpha-D-Man-(1->2)]n-alpha-D-Man-(1->3)-alpha-D-Man-(1->3)-alpha-D-Man-(1->3)-alpha-D-GlcNAc-di-trans,octa-cis-undecaprenol (MNXM728672; chebi:74008), C117H192NO60P3, charge -4, SMILES CC(=O)N[C@H]1[C@@H](OP(=O)([O-])OP(=O)([O-])OC/C=C(/C)CC/C=C(/C)CC/C=C(/C)CC/C=C(/C)CC/C=C(/C)CC/C=C(/C)CC/C=C(/C)CC/C=C(/C)CC/C=C(\C)CC/C=C(\C)CCC=C(C)C)O[C@H](CO)[C@@H](O)[C@@H]1O[C@H]1O[C@H](CO)[C@@H](O)[C@H](O[C@H]2O[C@H](CO)[C@@H](O)[C@H](O[C@H]3O[C@H](CO)[C@@H](O)[C@H](O)[C@@H]3O[C@H]3O[C@H](CO)[C@@H](O)[C@H](O)[C@@H]3O[C@H]3O[C@H](CO)[C@@H](O)[C@H](O[C@H]4O[C@H](CO)[C@@H](O)[C@H](O[C@H]5O[C@H](CO)[C@@H](O)[C@H](O)[C@@H]5O[C@H]5O[C@H](CO)[C@@H](O)[C@H](O)[C@@H]5O[C@H]5O[C@H](CO)[C@@H](O)[C@H](OP(=O)([O-])[O-])[C@@H]5O)[C@@H]4O)[C@@H]3O)[C@@H]2O)[C@@H]1O
- ATP (MNXM3; chebi:30616), C10H12N5O13P3, charge -4, SMILES NC1=NC=NC2=C1N=CN2[C@@H]1O[C@H](COP(=O)([O-])OP(=O)([O-])OP(=O)([O-])[O-])[C@@H](O)[C@H]1O
- alpha-D-Man-(1->2)-alpha-D-Man-(1->2)-[alpha-D-Man-(1->3)-alpha-D-Man-(1->3)-alpha-D-Man-(1->2)-alpha-D-Man-(1->2)]n-alpha-D-Man-(1->3)-alpha-D-Man-(1->3)-alpha-D-Man-(1->3)-alpha-D-GlcNAc-di-trans,octa-cis-undecaprenol (MNXM728942; chebi:74010), C117H193NO57P2, charge -2, SMILES CC(=O)N[C@H]1[C@@H](OP(=O)([O-])OP(=O)([O-])OC/C=C(/C)CC/C=C(/C)CC/C=C(/C)CC/C=C(/C)CC/C=C(/C)CC/C=C(/C)CC/C=C(/C)CC/C=C(/C)CC/C=C(\C)CC/C=C(\C)CCC=C(C)C)O[C@H](CO)[C@@H](O)[C@@H]1O[C@H]1O[C@H](CO)[C@@H](O)[C@H](O[C@H]2O[C@H](CO)[C@@H](O)[C@H](O[C@H]3O[C@H](CO)[C@@H](O)[C@H](O)[C@@H]3O[C@H]3O[C@H](CO)[C@@H](O)[C@H](O)[C@@H]3O[C@H]3O[C@H](CO)[C@@H](O)[C@H](O[C@H]4O[C@H](CO)[C@@H](O)[C@H](O[C@H]5O[C@H](CO)[C@@H](O)[C@H](O)[C@@H]5O[C@H]5O[C@H](CO)[C@@H](O)[C@H](O)[C@@H]5O[C@H]5O[C@H](CO)[C@@H](O)[C@H](O)[C@@H]5O)[C@@H]4O)[C@@H]3O)[C@@H]2O)[C@@H]1O
EC numbers: 2.7.1.181 (polymannosyl GlcNAc-diphospho-ditrans,octacis-undecaprenol kinase)

The same reaction in each source database:
- KEGG R10657 (ATP:alpha-D-Man-(1->2)-alpha-D-Man-(1->2)-alpha-D-Man-(1->3)-alpha-D-Man-(1->3)-[alpha-D-Man-(1->2)-alpha-D-Man-(1->2)-alpha-D-Man-(1->3)-alpha-D-Man-(1->3)]n-alpha-D-Man-(1->3)-alpha-D-Man-(1->3)-alpha-D-GlcNAc-diphospho-ditrans,octacis-undecaprenol 3-phosphotransferase): ATP + alpha-D-Man-(1->2)-alpha-D-Man-(1->2)-[alpha-D-Man-(1->3)-alpha-D-Man-(1->3)-alpha-D-Man-(1->2)-alpha-D-Man-(1->2)]n-alpha-D-Man-(1->3)-alpha-D-Man-(1->3)-alpha-D-Man-(1->3)-alpha-D-GlcNAc-diphospho-ditrans,octacis-undecaprenol <=> ADP + 3-O-Phospho-alpha-D-Man-(1->2)-alpha-D-Man-(1->2)-[alpha-D-Man-(1->3)-alpha-D-Man-(1->3)-alpha-D-Man-(1->2)-alpha-D-Man-(1->2)]n-alpha-D-Man-(1->3)-alpha-D-Man-(1->3)-alpha-D-Man-(1->3)-alpha-D-GlcNAc-diphospho-ditrans,octacis-undecaprenol
